Relations of Homo sapiens SNORD116-7 in Comparative Toxicogenomics Database, through Pathway Commons

SNORD116-7 is affected by benzo[a]pyrene [PMID 27901495, 32234424]; cyclosporin A [PMID 27989131]; doxorubicin [PMID 29803840].